APPBP2: innate immunity interactions
Curated in InnateDB. Organism: Homo sapiens.

- CUL2 physically associates with APPBP2 (physical association). anti tag coimmunoprecipitation, epithelial cell, embryonic kidney cell line, PMID 21145461